Pathway figure: Combination therapy with miR34a and doxorubicin synergistically inhibits Dox-resistant breast cancer progression via down-regulation of Snail through suppressing Notch/NFKB and RAS/RAF/MEK/ERK signaling pathway
Paper: Combination therapy with miR34a and doxorubicin synergistically inhibits Dox-resistant breast cancer progression via down-regulation of Snail through suppressing Notch/NF-κB and RAS/RAF/MEK/ERK signaling pathway. Xiaoxia Yang, et al. Acta Pharm Sin B. 2021 Sep;11(9):2819-2834. PMC8463267, GA1
Automatic matches of the figure's words to Homo sapiens gene names (unchecked): CASP1, CASP2, CASP4, CASP5, CASP6, CASP8, CASP9, CASP10, CASP12, CASP14, CASP3, CASP7, PARP1, COL11A2, PARP2, PARP3, PARP4, PARP6, PARP8, PARP9, PARP10, PARP11, PARP12, PARP14, PARP15, PARP16, TNKS, TNKS2, TIPARP, NOTCH1, NOTCH2, NOTCH3, NOTCH4, BCL2, CD44, MIR34A, NFKB1, KRAS, HRAS, NRAS, SNAI1, ITK, SLC22A3, EPHB2, MAPK1, MAPK3, ZHX2, ARAF, BRAF, RAF1, MTG1, CDH2, CDH1, FZR1, MAP2K7, MAP2K1, MAP2K2

Caption: Figure
